Pathway figure: Model depicting the pathway stimulated by TNFA to increase venous endothelial permeability
Paper: A venous-specific purinergic signaling cascade initiated by Pannexin 1 regulates TNFα-induced increases in endothelial permeability. Daniela Maier-Begandt, et al. Sci Signal. ;14(672):eaba2940. PMC8011850, F8
Text mining of the figure suggests these Homo sapiens genes: TNF, SRC, PANX1, TRPV4
Text mining of the figure suggests these Mus musculus genes: Tnf, Src, Panx1, Trpv4

Caption: TNFα-R1 induces opening of Panx1 channels at the plasma membrane (through SRC) that release ATP from the cytosol to the extracellular environment. ATP is hydrolyzed by CD39 and CD73 to adenosine which then stimulates A2A/A2B receptors. TRPV4 channel are activated, resulting in an increase in paracellular leak through venous tight junction remodeling.
